Organisms with evidence: Homo sapiens
Source: MetaCyc

Steps:
1. a phosphatidylcholine + L-serine => a 3-sn-phosphatidyl-L-serine + choline (EC 2.7.8.29)
   enzyme: phosphatidylcholine - serine O-phosphatidyltransferase [Homo sapiens], encoded by PTDSS1 (P48651); located in membrane

Genes (1): PTDSS1

Pathway name: phosphatidylserine biosynthesis I

Identifier: PWY-7501
Pathway class: Phosphatidylserine Biosynthesis
Expected taxonomic range: Mammalia
